# Benazepril hydrochloride
KEGG compound C07701

## Properties
* Formula: C24H28N2O5. HCl
* Exact mass: 460.1765
* Mol weight: 460.95

## Comment
* Same as: D00620

## Cross-references
* CAS: 86541-74-4
* PubChem: 9903
* ChEBI: 3012
